Metabolic STAMP (Synchronized Temporal-Spatial Analysis via Microscopy and Phosphoproteomics) to decipher GPCR-kinase signaling network governing insulin secretion
Metabolic STAMP for deciphering GPCR-regulated insulin secretion by pancreatic β cells. Mohammad Ovais Aziz-Zanjani, et al. bioRxiv. 2025 Oct 04;NA(NA). PMC12621840, F1

(A) Murine β cells or human islet cells were treated by high glucose alone or together with GPCR agonists to stimulate insulin secretion. During secretion, the following time-controlled samples were collected for metabolic STAMP: cell media, cell lysates, live cells, and fixed cells.(B) Cell medium was analyzed for hormone secretion levels like ELISA and/or bioluminescence based high-throughput assays.(C) Cell lysates were processed for DDA-PASEF phosphoproteomics to map phosphorylation sites of GPCR signaling pathways. Putative kinases were nominated based on in silico analysis and then validated using kinase inhibitor assays.(D) Paired live and fixed cell analysis via confocal microscopy were used to assess context specific changes in the following cellular compartments: microtubule cytoskeleton, mitochondria, Golgi and endosomal traffic, and primary cilia
